Text mining of the figure suggests these Homo sapiens genes: CD86, CD80, GSDMD, PYCARD, IRF4

Caption: Triggers initiating pyroptosis in asthmatic airways. In the airways of asthma, environmental allergens, respiratory viral infections, and inhaled air pollutants can cause pyroptosis of cells, simultaneously activating pyroptosis-related pathways. These signaling pathways converge on the activation of inflammasomes within airway epithelial cells, macrophages, and other resident immune cells, thereby exacerbating the severity and deterioration of asthma
Paper: Pyroptosis-immune cell cross talk in asthma: From molecular mechanisms to precision therapeutics. Feng-Xian Ni, et al. Front Immunol. 2025 Nov 28;16(NA). PMC12698424, F2
Pathway figure: Triggers initiating pyroptosis in asthmatic airways
